EC 2.7.1.105: 6-phosphofructo-2-kinase (BRENDA) (part 9 of 11)
Reaction: ATP + beta-D-fructose 6-phosphate = ADP + beta-D-fructose 2,6-bisphosphate

Variants (continued):
- S466E (mutant is phosphorylated by protein kinase B with a stoichiometry to about half that of wild-type enzyme in vitro); Bos taurus [Bertrand 1999]
- S466E/S483E (the double mutant is not phosphorylated by protein kinase B, mutation decreases Km of beta-D-fructose 6-phosphate in vitro); Bos taurus [Bertrand 1999]
- S477D (site-directed mutagenesis, altered kinetics compared to wild-type enzyme, overview); Homo sapiens [Manes 2005]
- S483E (mutant is phosphorylated by protein kinase B with a stoichiometry to about half that of wild-type enzyme and mutation decreases citrate inhibition in vitro); Bos taurus [Bertrand 1999]
- T470D (site-directed mutagenesis, altered kinetics compared to wild-type enzyme, overview); Homo sapiens [Manes 2005]
- Y306A (site-directed mutagenesis, C-terminal point mutant, no dimer-tetramer conversion in presence of MgATP, inhibition pattern almost undistinguishable from the wild-type, conformational changes leading to allosteric inhibition can be uncoupled from tetramer formation at least in the Y306A mutant); Escherichia coli [Baez 2008]

Subunits:
- bifunctional enzyme domain structure, the bifunctional enzyme possesses a 6-phosphofructo-2-kinase and a fructose-2,6-bisphosphatase domain, as well as ankyrin-motif repeats, overview; Trypanosoma brucei [Chevalier 2005]
- domain organization of isozyme PFKFB1 tissue variants, overview; Homo sapiens [Ros 2013]
- oligomeric state of the enzyme plays a role in enzyme activity and regulation, alterations occur via binding of MgATP2- which mediates dimer-dimer interactions, the dimeric state of the enzyme is critical for stability and activity of the enzyme, Cys-295 plays a role in subunit interactions, overview; Escherichia coli [Caniuguir 2005]
- the enzyme dimer favors binding of monomers in the same Ser32 phosphorylation state in living cells. Phosphorylation at Ser32 may tighten the liver enzyme dimer complex; Rattus norvegicus [Langer 2012]
- two isozymes: 55000 Da and 52000 Da; Rattus norvegicus [Bruni 1999]
- two isozymes: 58000 Da and 54000 Da, SDS-Page; Bos taurus [Sakata 1991, Rider 1992, Kitamura 1988]
- x * 50000, SDS-PAGE; Homo sapiens [Lypova 2019]
- x * 55000, SDS-PAGE; Homo sapiens [Yang 2019]
- x * 58000, long isozyme variants H1-PFK2, H2-PFK2, and H4-PFK2, x * 54000, short isozyme variant H3-PFK2; Homo sapiens [Ros 2013]
- x * 61000, SDS-PAGE; Bos taurus [Bertrand 1999]
- x * 72000, isozyme Tb2, about, sequence calculation, x * 54000, isozyme Tb3, about, sequence calculation, x * 79000, isozyme Tb4, about, sequence calculation; Trypanosoma brucei [Chevalier 2005]
- dimer; Bos taurus, Canis lupus familiaris, Homo sapiens [El-Maghrabi 1986, Sakata 1991, Rider 1992, Kitamura 1988, Lange 1993]
- dimer (2 * 120000, SDS-PAGE); Bos taurus [Ventura 1992]
- dimer (2 * 49000, SDS-PAGE); Bos taurus [Kountz 1985]
- dimer (2 * 52000, SDS-PAGE); Bos taurus [Rider 1985]
- dimer (2 * 53000, SDS-PAGE); Mytilus galloprovincialis [Vásquez-Illanes 1992]
- dimer (2 * 53000, SDS-PAGE, with a minor constituent of MW 54000); Columba sp. [Van Schaftingen 1986]
- dimer (2 * 53900, muscle-type isozyme, SDS-PAGE); Pelophylax lessonae [Pyko 1993]
- dimer (2 * 54000, SDS-PAGE); Gallus gallus, Sparus aurata [Van Schaftingen 1986, García de Frutos 1994]
- dimer (2 * 54000, SDS-PAGE, amino acid sequence); Rattus norvegicus [Kitamura 1989]
- dimer (2 * 54760, calculated from amino acid sequence); Rattus norvegicus [Lively 1988]
- dimer (2 * 55000, SDS-PAGE); Rattus norvegicus [El-Maghrabi 1986, El-Maghrabi 1982, Sakakibara 1985, Kountz 1986, Martín-Sanz 1992, Kountz 1985, Rider 1992, Kitamura 1988, Lange 1993, Hasemann 1996]
- dimer (2 * 55000, high speed sedimentation equilibrium in 6 M guanidinium chloride, amino acid sequence); Rattus norvegicus [Sakakibara 1985]
- dimer (2 * 55800, liver isoenzyme, SDS-PAGE); Pelophylax lessonae [Pyko 1993]
- dimer (2 * 58000, SDS-PAGE); Homo sapiens, Rattus norvegicus [Sakakibara 1997b, Rider 1985]
- dimer (2 * 60000, recombinant Tb1, SDS-PAGE, 2 * 111000, isozyme Tb1, about, sequence calculation); Trypanosoma brucei [Chevalier 2005]
- dimer (active form); Escherichia coli [Caniuguir 2005]
- dimer (homodimer, oligomerization state necessary for catalysis and stability, presence of MgATP favors the tetrameric form of the enzyme); Escherichia coli [Cabrera 2008]
- dimer (the unfolding pathways of the dimeric (free or fructose-6-phosphate-bound) and tetrameric (MgATP-bound) forms of Pfk-2 are characterized through changes in enzymatic activity and structural properties by intrinsic fluorescence, circular dichroism, 8-anilino-1-naphthalene sulfonic acid binding, gel filtration, and dynamic light scattering measurements); Escherichia coli [Baez 2007]
- dimer (wild-type enzyme in presence of MgATP2-, and C238-pyrene maleimide modified enzyme in presence of beta-D-fructose 6-phosphate and ATP4-); Escherichia coli [Baez 2003]
- homodimer (determined by circular dichroismand gel filtration, subunits consist of a large domain and an additional beta-sheet that provides the interfacial contacts between the subunits, creating a beta-barrel flattened-like structure with the adjacent subunits beta-sheet, Pfk-2 undergoes a cooperative unfolding/dissociation process with the accumulation of an expanded and unstructured monomeric intermediate with a marginal stability and a large solvent accessibility with respect to the native dimer); Escherichia coli [Baez 2009]
- monomer (C238-pyrene maleimide modified enzyme in absence of MgATP2-); Escherichia coli [Baez 2003]
- tetramer (4 * 83000); Arabidopsis thaliana [Villadsen 2001]
- tetramer (4 * 90000, H-form, SDS-PAGE); Spinacia oleracea, Ricinus communis, Helianthus tuberosus [Larondelle 1986]
- tetramer (4 * 90800, SDS-PAGE); Spinacia oleracea [Markham 2002]
- tetramer (inactive form); Escherichia coli [Caniuguir 2005]
- tetramer (the unfolding pathways of the dimeric (free or fructose-6-ühosphate-bound) and tetrameric (MgATP-bound) forms of Pfk-2 are characterized through changes in enzymatic activity and structural properties by intrinsic fluorescence, circular dichroism, 8-anilino-1-naphthalene sulfonic acid binding, gel filtration, and dynamic light scattering measurements); Escherichia coli [Baez 2007]
- tetramer (wild-type enzyme in absence of ligands, and C238-pyrene maleimide modified enzyme in presence of MgATP2-); Escherichia coli [Baez 2003]

Molecular weight:
- amino acid composition; Solanum tuberosum, Rattus norvegicus [Draborg 1999, El-Maghrabi 1982, Sakakibara 1985, Lively 1988, Kitamura 1989]
- primary structures of human, rat and bovine liver enzyme; Homo sapiens, Rattus norvegicus [Lange 1993]
- 100000 Da; Mytilus galloprovincialis [Vásquez-Illanes 1992]
- 100000 Da (adult liver, gel filtration); Rattus norvegicus [Martín-Sanz 1992]
- 100000 Da (gel filtration); Rattus norvegicus [Kitamura 1989]
- 101000 Da (high speed sedimentation equilibrium); Rattus norvegicus [Sakakibara 1985]
- 102000 Da (gel filtration); Bos taurus [Kountz 1985]
- 107000-109000 Da (equilibrium sedimentation, sedimentation velocity analysis); Rattus norvegicus [El-Maghrabi 1986]
- 110000 Da (gel filtration); Gallus gallus, Columba sp., Rattus norvegicus [Van Schaftingen 1986, Kountz 1985]
- 111000 Da (2 * 60000, recombinant Tb1, SDS-PAGE, 2 * 111000, isozyme Tb1, about, sequence calculation); Trypanosoma brucei [Chevalier 2005]
- 112500 Da (gel filtration); Rattus norvegicus [Rider 1985]
- 118000 Da (gel filtration); Bos taurus [Kitamura 1988]
- 120000 Da (2 * 120000, SDS-PAGE); Bos taurus [Ventura 1992]
- 120000 Da (gel filtration); Homo sapiens, Saccharomyces cerevisiae [Sakakibara 1997b, Aragón 1987]
- 132000 Da (L-form, gel filtration); Spinacia oleracea [Larondelle 1986]
- 140000 Da (recombinant isozyme Tb1, gel filtration); Trypanosoma brucei [Chevalier 2005]
- 225000 Da (gel filtration); Bos taurus [Ventura 1992]
- 250000 Da (gel filtration); Saccharomyces cerevisiae [Yamashoji 1984]
- 320000 Da (gel filtration); Spinacia oleracea [Markham 2002]
- 33000 Da (unfolded monomer, determined by gel filtration); Escherichia coli [Baez 2009]
- 370000 Da (gel filtration); Arabidopsis thaliana [Villadsen 2001]
- 390000 Da (H-form, gel filtration); Spinacia oleracea [Larondelle 1986]
- 49000 Da (2 * 49000, SDS-PAGE); Bos taurus [Kountz 1985]
- 52000 Da (2 * 52000, SDS-PAGE); Bos taurus [Rider 1985]
- 53000 Da (2 * 53000, SDS-PAGE); Mytilus galloprovincialis [Vásquez-Illanes 1992]
- 53000 Da (2 * 53000, SDS-PAGE, with a minor constituent of MW 54000); Columba sp. [Van Schaftingen 1986]
- 53900 Da (2 * 53900, muscle-type isozyme, SDS-PAGE); Pelophylax lessonae [Pyko 1993]
- 54000 Da; Homo sapiens [Ros 2013]
- 54000 Da (2 * 54000, SDS-PAGE); Gallus gallus, Sparus aurata [Van Schaftingen 1986, García de Frutos 1994]
- 54000 Da (2 * 54000, SDS-PAGE, amino acid sequence); Rattus norvegicus [Kitamura 1989]
- 54000 Da (x * 72000, isozyme Tb2, about, sequence calculation, x * 54000, isozyme Tb3, about, sequence calculation, x * 79000, isozyme Tb4, about, sequence calculation); Trypanosoma brucei [Chevalier 2005]
- 54760 Da (2 * 54760, calculated from amino acid sequence); Rattus norvegicus [Lively 1988]
- 55000 Da (2 * 55000, SDS-PAGE); Rattus norvegicus [El-Maghrabi 1986, El-Maghrabi 1982, Sakakibara 1985, Kountz 1986, Martín-Sanz 1992, Kountz 1985, Rider 1992, Kitamura 1988, Lange 1993, Hasemann 1996]
- 55000 Da (2 * 55000, high speed sedimentation equilibrium in 6 M guanidinium chloride, amino acid sequence); Rattus norvegicus [Sakakibara 1985]
- 55800 Da (2 * 55800, liver isoenzyme, SDS-PAGE); Pelophylax lessonae [Pyko 1993]
- 58000 Da; Homo sapiens [Ros 2013]
- 58000 Da (2 * 58000, SDS-PAGE); Homo sapiens, Rattus norvegicus [Sakakibara 1997b, Rider 1985]
- 60000 Da (2 * 60000, recombinant Tb1, SDS-PAGE, 2 * 111000, isozyme Tb1, about, sequence calculation); Trypanosoma brucei [Chevalier 2005]
- 600000 Da (gel filtration); Saccharomyces cerevisiae [Francois 1988]
- 61000 Da (x * 61000, SDS-PAGE); Bos taurus [Bertrand 1999]
- 66000 Da (native protein, SDS-PAGE); Escherichia coli [Cabrera 2008]
- 72000 Da (x * 72000, isozyme Tb2, about, sequence calculation, x * 54000, isozyme Tb3, about, sequence calculation, x * 79000, isozyme Tb4, about, sequence calculation); Trypanosoma brucei [Chevalier 2005]
- 76400 Da (gel filtration); Trypanosoma brucei [Chevalier 2005]
- 79000 Da (x * 72000, isozyme Tb2, about, sequence calculation, x * 54000, isozyme Tb3, about, sequence calculation, x * 79000, isozyme Tb4, about, sequence calculation); Trypanosoma brucei [Chevalier 2005]
- 83000 Da (4 * 83000); Arabidopsis thaliana [Villadsen 2001]
- 85000-90000 Da (gel filtration); Rattus norvegicus [El-Maghrabi 1981]
- 89100 Da (foetal liver, gel filtration); Rattus norvegicus [Martín-Sanz 1992]
- 90000 Da (4 * 90000, H-form, SDS-PAGE); Spinacia oleracea, Ricinus communis, Helianthus tuberosus [Larondelle 1986]
- 90800 Da (4 * 90800, SDS-PAGE); Spinacia oleracea [Markham 2002]
- 97000 Da (gel filtration); Bos taurus [Rider 1985]
- 98000 Da (gel filtration); Sparus aurata [García de Frutos 1994]

pH optimum:
- biphasic pH profile with two optima at pH 6.8 and 10.00 and a minimum at 8.5, comparison of pH optima of N- and C-deletion mutants of enzyme, comparison of kinetic properties of wild-type and deletion mutants at pH 6.8 and pH 8.2; Rattus norvegicus [Kurland 2000]
- comparison of pH-profiles of wild-type and mutant enzymes; Rattus norvegicus [Mizuguchi 1997]
- 10; Gallus gallus, Columba sp. [Van Schaftingen 1986]
- 6 (about); Trypanosoma brucei [Chevalier 2005]
- 6 (of 54000 Da and 58000 Da isozymes); Bos taurus [Kitamura 1988]
- 6.6; Bos taurus [Rider 1985]
- 6.6 (in the presence of phosphate); Rattus norvegicus [Van Schaftingen 1981b]
- 7-7.5 (assay at); Homo sapiens [Manes 2005]
- 7.1; Rattus norvegicus [Rider 1985]
- 7.1 (assay at); Trypanosoma brucei [Chevalier 2005]
- 7.3-8.4 (wild-type enzyme); Rattus norvegicus [Mizuguchi 1997]
- 7.4 (assay at); Mus musculus [Mehrotra 2013]
- 7.4-7.9; Spinacia oleracea [Walker 1987a]
- 7.5; Spinacia oleracea [Larondelle 1986]
- 7.5 (25 mM phosphate); Saccharomyces cerevisiae [Yamashoji 1984]
- 7.5 (assay at); Homo sapiens [Yalcin 2009, Brooke 2014]
- 7.5 (native enzyme, absence of phosphate); Rattus norvegicus [Van Schaftingen 1981b]
- 7.5-8 (assay at); Homo sapiens, Rattus norvegicus [Novellasdemunt 2013]
- 7.5-8 (native enzyme); Mytilus galloprovincialis [Vásquez-Illanes 1991]
- 7.5-8.5; Mytilus galloprovincialis [Vásquez-Illanes 1991]
- 7.6; Spinacia oleracea [Walker 1987a]
- 8 (after incubation with cAMP-dependent protein kinase); Rattus norvegicus [Van Schaftingen 1981b]
- 8 (assay at); Homo sapiens [Clem 2013]
- 8 (rat); Rattus norvegicus [Kountz 1985]
- 8.4 (5 mM phosphate); Saccharomyces cerevisiae [Yamashoji 1984]
- 8.5; Rattus norvegicus [Kountz 1985]
- 8.5 (bovine); Bos taurus [Kountz 1985]
- 8.5 (skeletal muscle); Rattus norvegicus [Kitamura 1989]
- 9.3 (muscle-type isozyme); Pelophylax lessonae [Pyko 1993]

pH range:
- 5.5-8.5 (continuous increase of activity from pH 5.5 with 70% of maximal activity to maximal activity from pH 7.5 to 8.5, phosphorylated enzyme); Mytilus galloprovincialis [Vásquez-Illanes 1991]
- 6-10; Sparus aurata [García de Frutos 1994]
- 6-10 (about 80% of maximal activity at pH 6.0 and 9.5); Gallus gallus [Van Schaftingen 1986]
- 6.6-8.5 (about half-maximal activity at pH 6.6 and about 90% of maximal activity at pH 8.5, native enzyme); Mytilus galloprovincialis [Vásquez-Illanes 1991]
- 7-8.2 (about 60% of maximal activity at pH 7.0 and about 40% of maximal activity at pH 8.2); Spinacia oleracea [Walker 1987b]
- 7-8.2 (about half-maximal activity at pH 7.0 and 8.2, peak II enzyme); Spinacia oleracea [Walker 1987a]
- 7.1-8.3 (about half-maximal activity at pH 7.1 and 8.3, peak 1 enzyme); Spinacia oleracea [Walker 1987a]
- 7.3-9.5 (about half-maximal activity at pH 7.3 and 9.5); Bos taurus [Kountz 1985]
- 7.5-10 (linear increase up to pH 10 from 10% of maximal activity at pH 7.5); Columba sp. [Van Schaftingen 1986]
- 7.8-8 (MgATP-activated enzyme form); Spinacia oleracea [Walker 1987b]

Temperature optimum:
- 22 °C (assay at); Rattus norvegicus [El-Maghrabi 1981]
- 22 °C (assay at room temperature); Homo sapiens [Clem 2013]
- 25 °C (assay at); Spinacia oleracea, Rattus norvegicus, Bos taurus, Arabidopsis thaliana, Mus musculus [Walker 1987a, Sakurai 1996, Kretschmer 1984, Tominaga 1997, Villadsen 2001, Markham 2002, Mehrotra 2013]
- 30 °C (assay at); Saccharomyces cerevisiae, Gallus gallus, Columba sp., Homo sapiens, Rattus norvegicus, Spinacia oleracea, Bos taurus, Sparus aurata, Ricinus communis, Helianthus tuberosus, Trypanosoma brucei [Francois 1988, Van Schaftingen 1986, Sakakibara 1997b, Sakakibara 1984, Pilkis 1984, Kitajima 1984, Laloux 1985, Kountz 1986, Van Schaftingen 1981b, Kitamura 1989, Rider 1985, Kitamura 1988, Ventura 1992, García de Frutos 1994, Larondelle 1986, Yamashoji 1984, Mizuguchi 1997, Zhu 2001, Garcia de Frutos 1995, Manes 2005, Chevalier 2005, Yalcin 2009, Brooke 2014]
- 37 °C (assay at); Rattus norvegicus, Homo sapiens [Van Schaftingen 1981a, Novellasdemunt 2013]

pI:
- 4.7-4.8 (isoelectric focusing); Rattus norvegicus [Sakakibara 1985]
- 6.6; Rattus norvegicus [El-Maghrabi 1982]
- 9.3 (isozymes, sequence calculation); Trypanosoma brucei [Chevalier 2005]

Thermal stability:
- 25 °C (about 76% of enzyme activity remains after 10 min, both in the absence and in the presence of phosphate); Arabidopsis thaliana [Villadsen 2001]
- 4 °C (10 min, enzyme is stable, both in the absence and in the presence of phosphate); Arabidopsis thaliana [Villadsen 2001]
- 42 °C (10 min, activation of enzyme and deletion mutant decreases rapidly, but the presence of phosphate protectes the enzyme activities from inactivation and 75% of enzyme activity remains after 15 min); Arabidopsis thaliana [Villadsen 2001]
- 57 °C (10 min, pH 7.1, progressive inactivation, phosphate does not protect); Rattus norvegicus [Laloux 1985]

Stability:
- repeated freeze-thawing inactivates; Rattus norvegicus [Sakakibara 1984]
- unstable in crude homogenate, iodoacetate, antipain, chymostatin or leupeptin stabilizes, not pepstatin, PMSF or soybean trypsin inhibitor; Spinacia oleracea [Larondelle 1986]
- very unstable upon purification; Aspergillus niger [Harmsen 1992]

Storage:
- -20°C, pH 6.8, partially purified, isozyme I, 1 month; Saccharomyces cerevisiae [Yamashoji 1984]
- -80°C to 0°C, at least 1 month; Rattus norvegicus [Sakakibara 1984]
- -80°C, partially purified, less than 10% loss of activity within 1 month; Spinacia oleracea [Walker 1987a]
- 0°C, in 100 mM potassium acetate, 5 mM magnesium acetate, 2.5 mM DTT, 1 mM iodoacetate, 1 mg/ml antipain, 50 mM Tris-acetate, pH 7.8, several h; Spinacia oleracea [Larondelle 1986]
- 0°C, L-form, at least 2 h in the absence of protease inhibitor; Spinacia oleracea [Larondelle 1986]
- 4°C, t1/2: 4 h; Aspergillus niger [Harmsen 1992]

References:
[Francois 1988] Francois, J.; Van Schaftingen, E.; Hers, H.G. Characterization of phosphofructokinase 2 and of enzymes involved in the degradation of fructose 2,6-bisphosphate in yeast (1988), Eur. J. Biochem., 171, 599-608.
[Walker 1987a] Walker, G.H.; Huber, S.C. ATP-dependent activation of a new form of spinach leaf 6-phosphofructo-2-kinase/fructose 2,6-bisphosphatase (1987), Arch. Biochem. Biophys., 258, 58-64.
[El-Maghrabi 1986] El-Maghrabi, M.R.; Correia, J.J.; Heil, P.J.; Pate, T.M.; Cobb, C.E.; Pilkis, S.J. Tissue distribution, immunoreactivity, and physical properties of 6-phosphofructo-2-kinase/fructose-2,6-bisphosphatase (1986), Proc. Natl. Acad. Sci. USA, 83, 5005-5009.
[Van Schaftingen 1986] Van Schaftingen, E.; Hers, H.G. Purification and properties of phosphofructokinase 2/fructose 2,6-bisphosphatase from chicken liver and from pigeon muscle (1986), Eur. J. Biochem., 159, 359-365.
[Draborg 1999] Draborg, H.; Villadsen, D.; Nielsen, T.H. Cloning, characterization and expression of a bifunctional fructose-6-phosphate, 2-kinase/fructose-2,6-bisphosphatase from potato (1999), Plant Mol. Biol., 39, 709-720.
[Sakurai 1996] Sakurai, T.; Johnson, J.H.; Uyeda, K. Islet fructose 6-phosphate, 2-kinase: fructose 2,6-bisphosphatase: isozymic form, expression, and characterization (1996), Biochem. Biophys. Res. Commun., 218, 159-163.
[Sakata 1991] Sakata, J.; Uyeda, K. Characterization of two isozymic forms of heart fructose 6-phosphate, 2-kinase:fructose 2,6-bisphosphatase (1991), Biochem. Biophys. Res. Commun., 180, 470-474.
[Sakakibara 1997b] Sakakibara, R.; Kato, M.; Okamura, N.; Nakagawa, T.; Komada, Y.; Tominaga, N.; Shimojo, M.; Fukasawa, M. Characterization of a human placental fructose-6-phosphate,2-kinase fructose-2,6-bisphosphatase (1997), J. Biochem., 122, 122-128.
[Pyko 1993] Pyko, M.; Rider, M.H.; Hue, L.; Wegener, G. 6-Phosphofructo-2-kinase/fructose-2,6-bisphosphatase from frog skeletal muscle: purification, kinetics and immunological properties (1993), J. Comp. Physiol. B, 163, 89-98.
[Van Schaftingen 1981a] Van Schaftingen, E.; Hers, H.G. Phosphofructokinase 2: the enzyme that forms fructose 2,6-bisphosphate from fructose 6-phosphate and ATP (1981), Biochem. Biophys. Res. Commun., 101, 1078-1084.
[El-Maghrabi 1981] El-Maghrabi, M.R.; Claus, T.H.; Pilkis, J.; Pilkis, S.J. Partial purification of a rat liver enzyme that catalyzes the formation of fructose 2,6-bisphosphate (1981), Biochem. Biophys. Res. Commun., 101, 1071-1077.
[El-Maghrabi 1982] El-Maghrabi, M.R.; Fox, E.; Pilkis, J.; Pilkis, S.J. Cyclic AMP-dependent phosphorylation of rat liver 6-phosphofructo 2-kinase, fructose 2,6-bisphosphatase (1982), Biochem. Biophys. Res. Commun., 106, 794-802.
[Kretschmer 1984] Kretschmer, M.; Hofmann, E. Inhibition of rat liver phosphofructokinase-2 by phosphoenolpyruvate and ADP (1984), Biochem. Biophys. Res. Commun., 124, 793-796.
[Sakakibara 1984] Sakakibara, R.; Kitajima, S.; Uyeda, K. Differences in kinetic properties of phospho and dephospho forms of fructose-6-phosphate, 2-kinase and fructose 2,6-bisphosphatase (1984), J. Biol. Chem., 259, 41-46.
[Pilkis 1984] Pilkis, S.J.; Regen, D.M.; Stewart, H.B.; Pilkis, J.; Pate, T.M.; El-Maghrabi, M.R. Evidence for two catalytic sites on 6-phosphofructo-2-kinase/fructose 2,6-bisphosphatase. Dynamics of substrate exchange and phosphoryl enzyme formation (1984), J. Biol. Chem., 259, 949-958.
[Kitajima 1984] Kitajima, S.; Sakakibara, R.; Uyeda, K. Kinetic studies of fructose 6-phosphate,2-kinase and fructose 2,6-bisphosphatase (1984), J. Biol. Chem., 259, 6896-6903.
[Laloux 1985] Laloux, M.; Van Schaftingen, E.; Francois, J.; Hers, H.G. Phosphate dependency of phosphofructokinase 2 (1985), Eur. J. Biochem., 148, 155-159.
[Sakakibara 1985] Sakakibara, R.; Tanaka, T.; Uyeda, K.; Richards, E.G.; Thomas, H. Studies of the structure of fructose-6-phosphate 2-kinase:fructose-2,6-bisphosphatase (1985), Biochemistry, 24, 6818-6824.
[Kountz 1986] Kountz, P.D.; McCain, R.W.; El-Maghrabi, M.R.; Pilkis, S.J. Hepatic 6-phosphofructo-2-kinase/fructose-2,6-biphosphatase: phosphate dependence and effects of other oxyanions (1986), Arch. Biochem. Biophys., 251, 110-113.
[Lively 1988] Lively, M.O.; El-Maghrabi, M.R.; Pilkis, J.; D'Angelo, G.; Colosia, A.D.; Ciavola, J.A.; Fraser, B.A.; Pilkis, S.J. Complete amino acid sequence of rat liver 6-phosphofructo-2-kinase/fructose-2,6-bisphosphatase (1988), J. Biol. Chem., 263, 839-849.
[Martín-Sanz 1992] Martín-Sanz, P.; Cascales, M.; Boscá, L. Characterization of 6-phosphofructo-2-kinase from foetal-rat liver (1992), Biochem. J., 281, 457-463.
[Van Schaftingen 1981b] Van Schaftingen, E.; Davies, D.R.; Hers, H.G. Inactivation of phosphofructokinase 2 by cyclic AMP - dependent protein kinase (1981), Biochem. Biophys. Res. Commun., 103, 362-368.
[Kitamura 1989] Kitamura, K.; Uyeda, K.; Kangawa, K.; Matsuo, H. Purification and characterization of rat skeletal muscle fructose-6-phosphate,2-kinase:fructose-2,6-bisphosphatase (1989), J. Biol. Chem., 264, 9799-9806.
[Rider 1985] Rider, M.H.; Foret, D.; Hue, L. Comparison of purified bovine heart and rat liver 6-phosphofructo-2-kinase. Evidence for distinct isoenzymes (1985), Biochem. J., 231, 193-196.
[Kountz 1985] Kountz, P.D.; El-Maghrabi, M.R.; Pilkis, S.J. Isolation and characterization of 6-phosphofructo-2-kinase/fructose-2,6-bisphosphatase from bovine liver (1985), Arch. Biochem. Biophys., 238, 531-543.
[Rider 1992] Rider, M.H.; Vandamme, J.; Lebeau, E.; Vertommen, D.; Vidal, H.; Rousseau, G.G.; Vanderkerkhove, J.; Hue, L. The two forms of bovine heart 6-phosphofructo-2-kinase/fructose-2,6-bisphosphatase result from alternative splicing (1992), Biochem. J., 285, 405-411.
[Kitamura 1988] Kitamura, K.; Uyeda, K. Purification and characterization of myocardial fructose-6-phosphate,2-kinase and fructose-2,6-bisphosphatase [published erratum appears in J Biol Chem 1989 Jan 25;264(3):1901] (1988), J. Biol. Chem., 263, 9027-9033.
[Ventura 1992] Ventura, F.; Rosa, J.L.; Ambrosio, S.; Pilkis, S.J.; Bartrons, R. Bovine brain 6-phosphofructo-2-kinase/fructose-2,6-bisphosphatase. Evidence for a neural-specific isozyme (1992), J. Biol. Chem., 267, 17939-17943.
[Lange 1993] Lange, A.J.; Li, L.; Vargas, A.M.; Pilkis, S.J. Expression of human liver 6-phosphofructo-2-kinase/fructose-2,6-bisphosphatase in Escherichia coli. Role of N-2 proline in degradation of the protein (1993), J. Biol. Chem., 268, 8078-8084.
[García de Frutos 1994] García de Frutos, P.; Baanante, I.V. 6-Phosphofructo 2-kinase/fructose 2,6-bisphosphatase in liver of the teleost Sparus aurata (1994), Arch. Biochem. Biophys., 308, 461-468.
[Vásquez-Illanes 1992] Vásquez-Illanes, M.D.; Barcia, R.I.; Ibarguren, I.; Villamarin, J.; Ramos-Martinez, J.I. Regulation of fructose-2,6-bisphosphate content in mantle tissue of the sea mussel Mytilus galloprovincialis. I. purification and properties of 6-phosphofructo-2-kinase (1992), Mar. Biol., 112, 277-281.
[Vásquez-Illanes 1991] Vásquez-Illanes, M.D.; Ramos-Martinez, J.I. Phosphorylation-activated 6-phosphofructo-2-kinase from mantle tissue of marine mussels (1991), FEBS Lett., 295, 176-178.
[Larondelle 1986] Larondelle, Y.; Mertens, E.; Van Schaftingen, E.; Hers, H.G. Purification and properties of spinach leaf phosphofructokinase 2/fructose 2,6-bisphosphatase [published erratum appears in Eur J Biochem 1987 Feb 2;162(3):699] (1986), Eur. J. Biochem., 161, 351-357.
[Walker 1987b] Walker, G.H.; Huber, S.C. Spinach leaf 6-phosphofructo-2-kinase, isolation of a new enzyme form that undergoes ATP-dependent modification (1987), FEBS Lett., 213, 375-380.
[Harmsen 1992] Harmsen, H.J.M.; Kubicek-Pranz, E.M.; Röhr, M.; Visser, J.; Kubicek, C.P. Regulation of 6-phosphofructo-2-kinase from the citric-acid-accumulating fungus Aspergillus niger (1992), Appl. Microbiol. Biotechnol., 37, 784-788.
[Yamashoji 1984] Yamashoji, S.; Hess, B. Yeast 6-phosphpfructo-2-kinase (1984), FEBS Lett., 172, 51-54.
[Aragón 1987] Aragón, J.J.; Gómez, M.E.; Gancedo, C. Identification of two forms of 6-phosphofructo-2-kinase in yeast (1987), FEBS Lett., 226, 121-124.
[Kurland 2000] Kurland, I.J.; Chapman, B.; El-Maghrabi, M.R. N- and C-termini modulate the effects of pH and phosphorylation on hepatic 6-phosphofructo-2-kinase/fructose-2,6-bisphosphatase (2000), Biochem. J., 347, 459-467.
[Hasemann 1996] Hasemann, C.A.; Istvan, E.S.; Uyeda, K.; Deisenhofer, J. The crystal structure of the bifunctional enzyme 6-phosphofructo-2-kinase/fructose-2,6-bisphosphatase reveals distinct domain homologies (1996), Structure, 4, 1017-1029.
[Mizuguchi 1997] Mizuguchi, H.; Cook, P.F.; Hasemann, C.A.; Uyeda, K. Chemical mechanism of the fructose-6-phosphate,2-kinase reaction from the pH dependence of kinetic parameters of site-directed mutants of active site basic residues (1997), Biochemistry, 36, 8775-8784.
[Tominaga 1997] Tominaga, N.; Tsujikawa, T.; Minami, Y.; Wu, R.F.; Watanabe, F.; Sakakibara, R.; Uyeda, K. Effect of replacement of the amino and the carboxyl termini of rat testis fructose 6-phosphate, 2-kinase:fructose 2,6-bisphosphatase with those of the liver and heart isozymes (1997), Arch. Biochem. Biophys., 347, 275-281.
[Villadsen 2001] Villadsen, D.; Nielsen, T.H. N-terminal truncation affects the kinetics and structure of fructose-6-phosphate 2-kinase/fructose-2,6-bisphosphatase from Arabidopsis thaliana (2001), Biochem. J., 359, 591-597.
[Zhu 2001] Zhu, Z.; Ling, S.; Yang, Q.H.; Li, L. Involvement of the chicken liver 6-phosphofructo-2-kinase/fructose-2,6-bisphosphatase sequence His444-Arg-Glu-Arg in modulation of the bisphosphatase activity by its kinase domain (2001), Biochem. J., 357, 513-520.
[Garcia de Frutos 1995] Garcia de Frutos, P.; Baanante, I.V. The muscle isoform of 6-phosphofructo 2-kinase/fructose 2,6-bisphosphatase of the teleost Sparus aurata: relationship with the liver isoform (1995), Arch. Biochem. Biophys., 321, 297-302.
[Bruni 1999] Bruni, P.; Vandoolaeghe, P.; Rousseau, G.G.; Hue, L.; Rider, M.H. Expression and regulation of 6-phosphofructo-2-kinase/fructose-2,6-bisphosphatase isozymes in white adipose tissue (1999), Eur. J. Biochem., 259, 756-761.
[Bertrand 1999] Bertrand, L.; Alessi, D.R.; Deprez, J.; Deak, M.; Viaene, E.; Rider, M.H.; Hue, L. Heart 6-phosphofructo-2-kinase activation by insulin results from Ser-466 and Ser-483 phosphorylation and requires 3-phosphoinositide-dependent kinase-1, but not protein kinase B (1999), J. Biol. Chem., 274, 30927-30933.
[Markham 2002] Markham, J.E.; Kruger, N.J. Kinetic properties of bifunctional 6-phosphofructo-2-kinase/fructose-2,6-bisphosphatase from spinach leaves (2002), Eur. J. Biochem., 269, 1267-1277.
[Manes 2005] Manes, N.P.; El-Maghrabi, M.R. The kinase activity of human brain 6-phosphofructo-2-kinase/fructose-2,6-bisphosphatase is regulated via inhibition by phosphoenolpyruvate (2005), Arch. Biochem. Biophys., 438, 125-136.
[Baez 2003] Baez, M.; Rodriguez, P.H.; Babul, J.; Guixe, V. Structural and functional roles of Cys-238 and Cys-295 in Escherichia coli phosphofructokinase-2 (2003), Biochem. J., 376, 277-283.
[Chevalier 2005] Chevalier, N.; Bertrand, L.; Rider, M.H.; Opperdoes, F.R.; Rigden, D.J.; Michels, P.A. 6-Phosphofructo-2-kinase and fructose-2,6-bisphosphatase in Trypanosomatidae. Molecular characterization, database searches, modelling studies and evolutionary analysis (2005), FEBS J., 272, 3542-3560.
[Caniuguir 2005] Caniuguir, A.; Cabrera, R.; Baez, M.; Vasquez, C.C.; Babul, J.; Guixe, V. Role of Cys-295 on subunit interactions and allosteric regulation of phosphofructokinase-2 from Escherichia coli (2005), FEBS Lett., 579, 2313-2318.
[Baez 2007] Baez, M.; Cabrera, R.; Guixe´, V.; Babul, J. Unfolding pathway of the dimeric and tetrameric forms of phosphofructokinase-2 (2007), Biochemistry, 46, 6141-6148.
[Baez 2008] Baez, M.; Merino, F.; Astorga, G.; Babul, J. Uncoupling the MgATP-induced inhibition and aggregation of Escherichia coli phosphofructokinase-2 by C-terminal mutations (2008), FEBS Lett., 582, 1907-1912.
[Cabrera 2008] Cabrera, R.; Ambrosio, A.L.; Garratt, R.C.; Guixe, V.; Babul, J. Crystallographic Structure of Phosphofructokinase-2 from Escherichia coli in Complex with Two ATP Molecules. Implications for Substrate Inhibition (2008), J. Mol. Biol., 383, 588-602.
[Baez 2009] Baez, M.; Babul, J. Reversible unfolding of dimeric phosphofructokinase-2 from Escherichia coli reveals a dominant role of inter-subunit contacts for stability (2009), FEBS Lett., 583, 2054-2060.
[Yalcin 2009] Yalcin, A.; Clem, B.F.; Simmons, A.; Lane, A.; Nelson, K.; Clem, A.L.; Brock, E.; Siow, D.; Wattenberg, B.; Telang, S.; Chesney, J. Nuclear targeting of 6-phosphofructo-2-kinase (PFKFB3) increases proliferation via cyclin-dependent kinases (2009), J. Biol. Chem., 284, 24223-24232.
[Langer 2012] Langer, S.; Okar, D.A.; Schultz, J.; Lenzen, S.; Baltrusch, S. Dimer interface rearrangement of the 6-phosphofructo-2-kinase/fructose 2,6-bisphosphatase rat liver isoenzyme by cAMP-dependent Ser-32 phosphorylation (2012), FEBS Lett., 586, 1419-1425.
[Brooke 2014] Brooke, D.G.; van Dam, E.M.; Watts, C.K.; Khoury, A.; Dziadek, M.A.; Brooks, H.; Graham, L.J.; Flanagan, J.U.; Denny, W.A. Targeting the Warburg Effect in cancer; relationships for 2-arylpyridazinones as inhibitors of the key glycolytic enzyme 6-phosphofructo-2-kinase/2,6-bisphosphatase 3 (PFKFB3) (2014), Bioorg. Med. Chem., 22, 1029-1039.
[Novellasdemunt 2013] Novellasdemunt, L.; Tato, I.; Navarro-Sabate, A.; Ruiz-Meana, M.; Mendez-Lucas, A.; Perales, J.C.; Garcia-Dorado, D.; Ventura, F.; Bartrons, R.; Rosa, J.L. Akt-dependent activation of the heart 6-phosphofructo-2-kinase/fructose-2,6-bisphosphatase (PFKFB2) isoenzyme by amino acids (2013), J. Biol. Chem., 288, 10640-10651.
[Ros 2013] Ros, S.; Schulze, A. Balancing glycolytic flux: the role of 6-phosphofructo-2-kinase/fructose 2,6-bisphosphatases in cancer metabolism (2013), Cancer Metab., 1, 8.
[Clem 2013] Clem, B.F.; ONeal, J.; Tapolsky, G.; Clem, A.L.; Imbert-Fernandez, Y.; Kerr, D.A.; Klarer, A.C.; Redman, R.; Miller, D.M.; Trent, J.O.; Telang, S.; Chesney, J. Targeting 6-phosphofructo-2-kinase (PFKFB3) as a therapeutic strategy against cancer (2013), Mol. Cancer Ther., 12, 1461-1470.
[Mehrotra 2013] Mehrotra, A.; Trigun, S.K. Moderate grade hyperammonemia activates lactate dehydrogenase-4 and 6-phosphofructo-2-kinase to support increased lactate turnover in the brain slices (2013), Mol. Cell. Biochem., 381, 157-161.
[Yang 2019] Yang, H.; Shu, Z.; Jiang, Y.; Mao, W.; Pang, L.; Redwood, A.; Jeter-Jones, S.L.; Jennings, N.B.; Ornelas, A.; Zhou, J.; Rodriguez-Aguayo, C.; Bartholomeusz, G.; Iles, L.R.; Zacharias, N.M.; Millward, S.W.; Lopez-Berestein, G.; Le, X.F.; Ahmed, A.A.; Piwnica-Worms, H.; Sood, A.K.; Bast, R.C.; Lu, Z. 6-Phosphofructo-2-kinase/fructose-2,6-biphosphatase-2 regulates TP53-dependent paclitaxel sensitivity in ovarian and breast cancers (2019), Clin. Cancer Res., 25, 5702-5716 .
[Lypova 2019] Lypova, N.; Telang, S.; Chesney, J.; Imbert-Fernandez, Y. Increased 6-phosphofructo-2-kinase/fructose-2,6-bisphosphatase-3 activity in response to EGFR signaling contributes to non-small cell lung cancer cell survival (2019), J. Biol. Chem., 294, 10530-10543 .